EC 2.1.1.B114: M.PabI methyltransferase (BRENDA)

Protein:
- PAB2246 (Q9V2B5); Pyrococcus abyssi, Pyrococcus abyssi GE5 / CNCM I-1302 / DSM 25543 [Watanabe 2006]

Natural substrates and products:
- S-adenosyl-L-methionine + DNA containing the recognition sequence 5'-GTAC-3' -> S-adenosyl-L-homocysteine + DNA containing the methylated recognition sequence 5'-GTm6AC-3'; Pyrococcus abyssi, Pyrococcus abyssi GE5 / CNCM I-1302 / DSM 25543 [Watanabe 2006]

Substrates and products:
- S-adenosyl-L-methionine + oligoduplex 5'-GGACGCTTCACCGGATGTm6ACAGGCATGCGACGACCCCTAG-3'/3'-CCTGCGAAGTGGCCTACATGTCCGTACGCTGCTGGGGATC-5' -> S-adenosyl-L-homocysteine + oligoduplex 5'-GGACGCTTCACCGGATGTACAGGCATGCGACGACCCCTAG-3'/3'-CCTGCGAAGTGGCCTACATGTCCGTACGCTGCTGGGGATC-5'; Pyrococcus abyssi, Pyrococcus abyssi GE5 / CNCM I-1302 / DSM 25543 [Watanabe 2006]

Metals and ions:
- no inhibition by Mg2+, Ca2+, or Mn2+; Pyrococcus abyssi [Watanabe 2006]
- NaCl (activity is optimal at an NaCl concentration of 200 to 500 mM); Pyrococcus abyssi [Watanabe 2006]

Inhibitors (-):
- Zn2+ (50% inhibition observed at 0.3 mM); Pyrococcus abyssi [Watanabe 2006]

KM:
- 0.000159 mM for oligoduplex 5'-GGACGCTTCACCGGATGTm6ACAGGCATGCGACGACCCCTAG-3'/3'-CCTGCGAAGTGGCCTACATGTCCGTACGCTGCTGGGGATC-5' (pH 7.5, 75°C); Pyrococcus abyssi [Watanabe 2006]
- 0.00128 mM for S-adenosyl-L-methionine (pH 7.5, 75°C); Pyrococcus abyssi [Watanabe 2006]

kcat:
- 0.041 s-1 for oligoduplex 5'-GGACGCTTCACCGGATGTm6ACAGGCATGCGACGACCCCTAG-3'/3'-CCTGCGAAGTGGCCTACATGTCCGTACGCTGCTGGGGATC-5' (pH 7.5, 75°C); Pyrococcus abyssi [Watanabe 2006]

kcat/KM:
- 257 mM-1 s-1 for oligoduplex 5'-GGACGCTTCACCGGATGTm6ACAGGCATGCGACGACCCCTAG-3'/3'-CCTGCGAAGTGGCCTACATGTCCGTACGCTGCTGGGGATC-5' (pH 7.5, 75°C); Pyrococcus abyssi [Watanabe 2006]

Subunits:
- monomer (1 * 52455, calculated from sequence); Pyrococcus abyssi [Watanabe 2006]

Molecular weight:
- 52000 Da (gel filtration); Pyrococcus abyssi [Watanabe 2006]
- 52455 Da (1 * 52455, calculated from sequence); Pyrococcus abyssi [Watanabe 2006]

pH optimum:
- 5.8-6.7 (at 75°C); Pyrococcus abyssi [Watanabe 2006]

pH range:
- 3-7.5 (pH 3.0: about 55% of maximal activity, pH 7.5: about 50% of maximal activity); Pyrococcus abyssi [Watanabe 2006]

Temperature optimum:
- 85 °C; Pyrococcus abyssi [Watanabe 2006]

Temperature range:
- 65-95 °C (65°C: about 40% of maximal activity, 95°C: about 40% of maximal activity); Pyrococcus abyssi [Watanabe 2006]

Thermal stability:
- 95 °C (9 min, 50% of the activity is retained); Pyrococcus abyssi [Watanabe 2006]

Cloning:
- expression in Escherichia coli; Pyrococcus abyssi [Watanabe 2006]

Names used:
- 5'-GTAC-3'N6-adenine methyltransferase; Pyrococcus abyssi [Watanabe 2006]
- M.PabI; Pyrococcus abyssi [Watanabe 2006]
- M.PabI (PabI constitutes a type II restriction-modification gene complex); Pyrococcus abyssi [Watanabe 2006]
- PAB2246 (locus name); Pyrococcus abyssi [Watanabe 2006]

References:
[Watanabe 2006] Watanabe, M.; Yuzawa, H.; Handa, N.; Kobayashi, I. Hyperthermophilic DNA methyltransferase M.PabI from the archaeon Pyrococcus abyssi (2006), Appl. Environ. Microbiol., 72, 5367-5375.